Ortholog: zona occludens toxin
KEGG ortholog K10954
Symbol: zot

## Pathways
  Vibrio cholerae infection (map05110)

## Modules
  Vibrio cholerae pathogenicity signature, cholera toxins (M00850)

## Functional classification
  KEGG Orthology (KO) > Brite Hierarchies > Protein families: signaling and cellular processes > Bacterial toxins
  Bacterial toxins > Type III toxins: Intracellular toxins > Others > Zona occludens toxin

## Genes in model organisms
  Pseudomonas aeruginosa PAO1: PA0726

## Cross-references
  COG: COG4128

## References
  Fasano A. Intestinal zonulin: open sesame! Gut 49:159-62 (2001) PMID:11454785
  Fasano A et al. Vibrio cholerae produces a second enterotoxin, which affects intestinal tight junctions. Proc Natl Acad Sci U S A 88:5242-6 (1991) PMID:2052603
